Reaction: (11Z, 13Z)-icosa-11,13-dienoate + NADPH = NADP(+) + dehydroabietadienal + H2O
Not balanced or not checked.
Compounds:
- (11Z, 13Z)-icosa-11,13-dienoate (MNXM40789; metacycM:CPD-9792), C20H35O2, charge -1, SMILES CCCCCC/C=C\C=C/CCCCCCCCCC(=O)[O-]
- NADPH (MNXM738702; chebi:57783), C21H26N7O17P3, charge -4, SMILES NC(=O)C1=CN([C@@H]2O[C@H](COP(=O)([O-])OP(=O)([O-])OC[C@H]3O[C@@H](N4C=NC5=C4N=CN=C5N)[C@H](OP(=O)([O-])[O-])[C@@H]3O)[C@@H](O)[C@H]2O)C=CC1
- NADP(+) (MNXM5; chebi:58349), C21H25N7O17P3, charge -3, SMILES NC(=O)C1=CC=C[N+]([C@@H]2O[C@H](COP(=O)([O-])OP(=O)([O-])OC[C@H]3O[C@@H](N4C=NC5=C4N=CN=C5N)[C@H](OP(=O)([O-])[O-])[C@@H]3O)[C@@H](O)[C@H]2O)=C1
- dehydroabietadienal (MNXM734770; metacycM:CPD-8724), C20H28O, charge 0, SMILES CC(C)C1=CC=C2C(=C1)CCC1[C@](C)(C=O)CCC[C@]21C
- H2O (WATER; mnx:WATER), H2O, charge 0, SMILES [H]O[H]

The same reaction in each source database:
- ModelSEED: H2O + NADP + 6 H+ + dehydroabietadienal = NADPH + 11Z, 13Z-eicosadienoate

Names: aldehyde dehydrogenase [NAD(P)+]; ALDEHYDE-DEHYDROGENASE-NADORNOP+-RXN.c.metaexp.CPD-8724_CPD-9792_NADP_NADPH; ALDH; aldehyde:NAD(P)+ oxidoreductase; aldehyde dehydrogenase [NAD(P)(+)]
EC numbers: 1.2.1.5 (aldehyde dehydrogenase [NAD(P)(+)])
Source identifiers: ModelSEED rxn36625
MetaNetX MNXR181935
